anthocyanidin sambubioside biosynthesis (MetaCyc pathway; reactions matched in BKMS-react)

1. UDP-alpha-D-xylose + cyanidin 3-O-beta-D-glucoside = UDP + cyanidin 3-O-beta-D-sambubioside
   enzyme: anthocyanidin 3-O-glucoside 2'''-O-xylosyltransferase (EC 2.4.2.51) [Arabidopsis thaliana A3G2XYLT]
   note: natural substrates
   ids: MetaCyc RXN-15326; BRENDA BS422116
2. UDP-alpha-D-xylose + delphinidin 3-O-beta-D-glucoside = UDP + delphinidin 3-O-beta-D-sambubioside
   enzyme: anthocyanidin 3-O-glucoside 2'''-O-xylosyltransferase (EC 2.4.2.51) [Arabidopsis thaliana A3G2XYLT]
   note: natural substrates
   ids: MetaCyc RXN-16778; BRENDA BS422117
3. UDP-alpha-D-xylose + pelargonidin 3-O-beta-D-glucoside = UDP + pelargonidin 3-O-beta-D-sambubioside
   enzyme: anthocyanidin 3-O-glucoside 2'''-O-xylosyltransferase (EC 2.4.2.51) [Arabidopsis thaliana A3G2XYLT]
   note: natural substrates
   ids: MetaCyc RXN-16777; BRENDA BS422119
4. UDP-alpha-D-glucose + cyanidin 3-O-beta-D-sambubioside = UDP + cyanidin 5-O-beta-D-glucoside 3-O-beta-D-sambubioside
   enzyme: anthocyanin 3-O-sambubioside 5-O-glucosyltransferase (EC 2.4.1.295)
   note: natural substrates
   ids: MetaCyc RXN-16780; BRENDA BS424164
5. UDP-alpha-D-glucose + pelargonidin 3-O-beta-D-sambubioside = UDP + pelargonidin 5-O-beta-D-glucoside 3-O-beta-D-sambubioside
   enzyme: anthocyanin 3-O-sambubioside 5-O-glucosyltransferase (EC 2.4.1.295)
   note: natural substrates
   ids: MetaCyc RXN-16779; BRENDA BS424177
Gene names in square brackets are Swiss-Prot proteins with that EC number.